MNXR186214: reaction in the MetaNetX namespace

Reaction: NAD(P) (MNXM137) + 6,8-Dihydroxy-3-[(2S)-2-hydroxy-4-oxopentyl]-1H-isochromen-1-one (MNXM167452) + ACP (MNXM740696) = NAD(P)H (MNXM162231) + a 2,4-dihydroxy 6-(2,4,6-trioxoheptyl)benzoyl-[acp] (MNXM164083)
Not balanced or not checked.
Compounds:
- NAD(P) (MNXM137; metacycM:NAD-P-OR-NOP), C21H25N7O14P2*, charge -1, SMILES [*]O[C@@H]1[C@H](O)[C@@H](COP(=O)([O-])OP(=O)([O-])OC[C@H]2O[C@@H]([N+]3=CC=CC(C(N)=O)=C3)[C@H](O)[C@@H]2O)O[C@H]1N1C=NC2=C(N)N=CN=C21
- 6,8-Dihydroxy-3-[(2S)-2-hydroxy-4-oxopentyl]-1H-isochromen-1-one (MNXM167452; chebi:177816), C14H14O6, charge 0, SMILES CC(=O)C[C@@H](O)CC1=CC2=C(C(=O)O1)C(O)=CC(O)=C2
- ACP (MNXM740696; seedM:cpd11493)
- NAD(P)H (MNXM162231; metacycM:NADH-P-OR-NOP), C21H26N7O14P2*, charge -2, SMILES [*]O[C@@H]1[C@H](O)[C@@H](COP(=O)([O-])OP(=O)([O-])OC[C@H]2O[C@@H](N3C=CCC(C(N)=O)=C3)[C@H](O)[C@@H]2O)O[C@H]1N1C=NC2=C1N=CN=C2N
- a 2,4-dihydroxy 6-(2,4,6-trioxoheptyl)benzoyl-[acp] (MNXM164083; metacycM:CPD-18265), C28H37N3O14PS*2, charge -1, SMILES [*]N[C@@H](COP(=O)([O-])OCC(C)(C)[C@@H](O)C(=O)NCCC(=O)NCCSC(=O)C1=C(CC(=O)CC(=O)CC(C)=O)C=C(O)C=C1O)C([*])=O

The same reaction in each source database:
- ModelSEED rxn45286: H+ + NADH-P-OR-NOP + CPD-18265 = ACP + NAD-P-OR-NOP + citreoisocoumarin
